1D-myo-Inositol 2-phosphate
KEGG compound C22854

## Properties
  Formula: C6H13O9P
  Exact mass: 260.0297
  Mol weight: 260.14

## Reactions
  1D-myo-Inositol 1,2-bisphosphate + H2O <=> 1D-myo-Inositol 2-phosphate + Orthophosphate (R13246, EC 3.1.3.62)

## Cross-references
  PubChem: 497620207
